Organism: Homo sapiens
Source: TRRUST v2
Content: regulatory links found by sentence-based text mining and checked by hand

Repressed targets (1):
- CDH1 (cadherin 1): PMID 22130667

Transcription factor: TCF12 (transcription factor 12)
